3-methyladenine
Type: chemical
Organism: Homo sapiens
Identifier: CHEBI:38635

Targets:
- 3-methyladenine (chemical) down-regulates PIK3C3 by chemical inhibition. Other
- 3-methyladenine (chemical) down-regulates PIK3CG by chemical inhibition. Other